PDGFA
Organism: Homo sapiens
Modification: cleavage
Protein name: Platelet-derived growth factor subunit A

Substrates and sites (the sources may list a subunit or partner of the modifying enzyme):
- FURIN: Arg86 [HPRD; PMID 12670890]